Type: peptide

Targets:
NK1 receptor [TACR1] (agonist, full agonist; pKi 9.8-11.7; human; PMID 11786503)
NK2 receptor [TACR2] (agonist, full agonist; pKi 6.3; human; PMID 11786503)
NK3 receptor [TACR3] (agonist, full agonist; pKi 8.6-9.1; human; PMID 11226387)
NK3 receptor [Tacr3] (agonist, full agonist; pKi 9.2-9.3; mouse; PMID 11226387)

Ligand: hemokinin 1